SF3B1: innate immunity interactions
Curated in InnateDB. Organism: Homo sapiens.

EED interacts with SF3B1 (physical association). anti bait coimmunoprecipitation, epithelial cell, prostate gland, PMID 24457600; affinity chromatography technology, PMID 24457600
EZH2 interacts with SF3B1 (physical association). anti bait coimmunoprecipitation, epithelial cell, prostate gland, PMID 24457600; affinity chromatography technology, PMID 24457600
RNF2 interacts with SF3B1 (physical association). anti bait coimmunoprecipitation, epithelial cell, prostate gland, PMID 24457600; affinity chromatography technology, PMID 24457600
SF3B1 interacts with Stat3 (physical association). pull down, epithelial cell, embryonic kidney cell line, PMID 24013128
SUZ12 interacts with SF3B1 (physical association). anti bait coimmunoprecipitation, epithelial cell, prostate gland, PMID 24457600; affinity chromatography technology, PMID 24457600
YWHAE interacts with SF3B1 (physical association). anti tag coimmunoprecipitation, epithelial cell, embryonic kidney cell line, PMID 20462248; affinity chromatography technology, PMID 20462248
ZRSR2 interacts with SF3B1 (physical association). anti tag coimmunoprecipitation, epithelial cell, embryonic kidney cell line, PMID 26186194